Receptor: Gas1
Organism: Mus musculus
Protein name: Growth arrest-specific protein 1

Ligands in cell-cell communication lists:
- Shh (Sonic hedgehog protein): listed by CellTalkDB, ConnectomeDB2025, LIANA mouse consensus; PMID 11782947, 25535338
- Dhh (Desert hedgehog protein): listed by ConnectomeDB2025; inferred from the human pair; PMID 33028094